nalmefene
Rattus norvegicus, Comparative Toxicogenomics Database, MeSH C038981

Effects on cell and tissue processes:
- nalmefene results in increased cell population proliferation, in Sertoli Cells (PMID 1668613)
- nalmefene inhibits the reaction [carfentanil inhibits the reaction [Carbachol results in increased small intestine smooth muscle contraction]], in Muscle, Smooth (PMID 37245850)
- nalmefene inhibits the reaction [Remifentanil inhibits the reaction [Carbachol results in increased small intestine smooth muscle contraction]], in Muscle, Smooth (PMID 37245850)
